Flavin-Adenine Dinucleotide
Caenorhabditis elegans, Comparative Toxicogenomics Database, MeSH D005182

Interactions in context:
- DDO-1 protein binds to Flavin-Adenine Dinucleotide (PMID 32376478)
